Curated chemical-gene interactions, Comparative Toxicogenomics Database
Organism: Homo sapiens

The compound results in increased activity of protein:
- DRD1, DRD2 (PMID 16129789)

The compound results in decreased activity of protein:
- KCNA5 (PMID 16129789)

Interactions in context:
- the compound inhibits the reaction [[Hydrogen Peroxide results in increased expression of TP53 protein] which results in increased expression of BAX protein] (PMID 15081873)
- the compound inhibits the reaction [[Hydrogen Peroxide results in increased expression of TP53 protein] which results in increased expression of CDKN1A protein] (PMID 15081873)
- the compound inhibits the reaction [[Hydrogen Peroxide results in increased expression of TP53 protein] which results in increased expression of MSH2 protein] (PMID 15081873)
- the compound inhibits the reaction [Hydrogen Peroxide affects the localization of NFKB1 protein] (PMID 15081873)
- the compound inhibits the reaction [Hydrogen Peroxide results in increased expression of NFKB1 protein] (PMID 15081873)
- the compound inhibits the reaction [Hydrogen Peroxide affects the localization of RELA protein] (PMID 15081873)
- the compound inhibits the reaction [Hydrogen Peroxide results in increased expression of RELA protein] (PMID 15081873)
- the compound inhibits the reaction [SLC22A2 protein results in increased uptake of 4-(4-dimethylaminostyryl)-1-methylpyridinium] (PMID 21599003)
- the compound inhibits the reaction [Hydrogen Peroxide results in increased expression of TP53 protein] (PMID 15081873)

Effects on cell and tissue processes:
- the compound inhibits the reaction [Hydrogen Peroxide results in increased apoptotic process], in Nervous System, Cell Line, Tumor (PMID 15081873)
- the compound affects regulation of membrane potential, in Pulmonary Artery, Myocytes, Smooth Muscle (PMID 16129789)
- the compound affects regulation of monoatomic ion transmembrane transporter activity, in Pulmonary Artery, Myocytes, Smooth Muscle (PMID 16129789)

Compound: Pergolide (MeSH D010479)
